# SHISA9
Organism: Homo sapiens
Identifier: B4DS77
Protein name: Protein shisa-9

Regulation collected from pathway and interaction resources:
1. AR (Androgen receptor) regulates transcription of SHISA9 [HTRIdb; PMID 20610535]

Intercellular roles and location: cell surface, plasma membrane transmembrane, transmembrane